Pathway: lipoprotein biosynthesis (diacylglyceryl transfer)
Organism: Escherichia coli (strain UTI89 / UPEC)

Class: Protein modification

Member: Phosphatidylglycerol--prolipoprotein diacylglyceryl transferase, gene lgt (UTI89_C3230), UniProt Q1R7I5, EC 2.5.1.145
  L-cysteinyl-[prolipoprotein] + a 1,2-diacyl-sn-glycero-3-phospho-(1'-sn-glycerol) = an S-1,2-diacyl-sn-glyceryl-L-cysteinyl-[prolipoprotein] + sn-glycerol 1-phosphate + H(+) [RHEA:56712]
  Location: Cell inner membrane; Multi-pass membrane protein
  Evidence for the pathway: by sequence model
